Thermodynamics of the reactions of formate C-acetyltransferase (EC 2.3.1.54), NIST TECRDB

acetyl-CoA(aq) + formate(aq) = CoA(aq) + pyruvate(aq)
  Knappe J.; Blaschowski H.P.; Grvbner P.; Schmitt T.; Eur. J. Biochem.; 50 253 (1974). Method: spectrophotometry. Buffer: Tris (0.1 mol dm-3) + HCl.
  - K' 0.00133, T 303.15 K, pH 8.1, rating C